Glyoxylate cycle in Halalkalibacterium halodurans (strain ATCC BAA-125 / DSM 18197 / FERM 7344 / JCM 9153 / C-125) (Bacillus halodurans)

Class: Carbohydrate metabolism

Sub-pathway: (S)-malate from isocitrate
Step 1 of 2: Isocitrate lyase, gene aceA (BH2677), UniProt Q9K9H0, EC 4.1.3.1
  D-threo-isocitrate = glyoxylate + succinate [RHEA:13245]
  Cofactors: Mg(2+)
  Function: Involved in the metabolic adaptation in response to environmental changes. Catalyzes the reversible formation of succinate and glyoxylate from isocitrate, a key step of the glyoxylate cycle, which operates as an anaplerotic route for replenishing the tricarboxylic acid cycle during growth on fatty acid substrates.
  Evidence for the pathway: by similarity
Step 2 of 2: Malate synthase G, gene glcB (BH2133), UniProt Q9KB03, EC 2.3.3.9
  glyoxylate + acetyl-CoA + H2O = (S)-malate + CoA + H(+) [RHEA:18181]
  Cofactors: Mg(2+)
  Location: Cytoplasm
  Function: Involved in the glycolate utilization. Catalyzes the condensation and subsequent hydrolysis of acetyl-coenzyme A (acetyl-CoA) and glyoxylate to form malate and CoA.
  Evidence for the pathway: by sequence model
